Automatic matches of the figure's words to Homo sapiens gene names (unchecked): MYC, BATF, CD4, IRF4

Caption: (A) Signaling networks regulate metabolic state to tune T cell fate decisions. Mechanistic target of rapamycin (mTOR) complexes 1 and 2 (mTORC1 and mTORC2, respectively) orchestrate signaling to induce anabolic metabolism in T cells. Mechanistically, mTORC1 activity regulates these programs, in part, by upregulating transcriptional programs mediated by MYC, sterol regulatory binding element proteins (SREBPs), and hypoxia inducible factor-1α (HIF-1α). Additional transcriptional networks regulated by NFAT, BATF, and IRF4 are also crucial to support certain anabolic processes. In contrast, AMP-dependent protein kinase (AMPK) activation promotes fatty acid oxidation (FAO), a catabolic program. The metabolic programs are shown in grey boxes and their impacts on the activation, proliferation, and differentiation of conventional CD4+ and CD8+ T cells are shown. (B) The interplay between the major metabolic pathways involved in T cell fate decisions are depicted. Key selective nutrients are shown in red. Note that serine can be de novo synthesized or acquired from extracellular sources. PPP, pentose phosphate pathway; Tcm, central memory T cell; Tem, effector memory T cell; Th, CD4+ T helper; Trm, tissue-resident T cell.
Paper: Metabolic adaptation of lymphocytes in immunity and disease. Nicole M. Chapman, et al. Immunity. ;55(1):14-30. PMC8842882, F1
Pathway figure: Signaling networks orchestrate metabolism for coordination of T cell fate
